MNXR146815: hexadecanal:NADP+ delta2-oxidoreductase

Reaction: hexadecanal + NADP(+) = Hexadecenal + NADPH
Not balanced or not checked.
Compounds:
- hexadecanal (MNXM528; chebi:17600), C16H32O, charge 0, SMILES CCCCCCCCCCCCCCCC=O
- NADP(+) (MNXM5; chebi:58349), C21H25N7O17P3, charge -3, SMILES NC(=O)C1=CC=C[N+]([C@@H]2O[C@H](COP(=O)([O-])OP(=O)([O-])OC[C@H]3O[C@@H](N4C=NC5=C4N=CN=C5N)[C@H](OP(=O)([O-])[O-])[C@@H]3O)[C@@H](O)[C@H]2O)=C1
- Hexadecenal (MNXM728264; seedM:cpd03650)
- NADPH (MNXM738702; chebi:57783), C21H26N7O17P3, charge -4, SMILES NC(=O)C1=CN([C@@H]2O[C@H](COP(=O)([O-])OP(=O)([O-])OC[C@H]3O[C@@H](N4C=NC5=C4N=CN=C5N)[C@H](OP(=O)([O-])[O-])[C@@H]3O)[C@@H](O)[C@H]2O)C=CC1

The same reaction in each source database:
- ModelSEED rxn14226 (hexadecanal:NADP+ delta2-oxidoreductase): NADP + Hexadecanal = NADPH + H+ + Hexadecenal
